Pentose phosphate pathway in Rothia mucilaginosa ATCC 25296
Subsystem of iRM23NL: Genome-scale metabolic model of Rothia mucilaginosa DSM20746 (BioModels MODEL2310240001), a genome-scale metabolic model of Rothia mucilaginosa ATCC 25296. It holds 7 reactions and 5 genes.

- ATP + Deoxyribose -> 2-Deoxy-D-ribose 5-phosphate + ADP + H+ in the cytosol. Deoxyribokinase (EC 2.7.1.15), no gene assigned. KEGG R02750; MetaNetX MNXR97781.
- 2-Deoxy-D-ribose 5-phosphate -> Acetaldehyde + Glyceraldehyde 3-phosphate in the cytosol. Deoxyribose-phosphate aldolase (EC 4.1.2.4), no gene assigned. Rhea 12821, 12822; KEGG R01066; MetaNetX MNXR97787.
- D-Erythrose 4-phosphate + D-Xylulose 5-phosphate <-> D-Fructose 6-phosphate + Glyceraldehyde 3-phosphate in the cytosol. Transketolase (EC 2.2.1.1), encoded by tkt. Rhea 27626, 27627; KEGG R01830; MetaNetX MNXR104869.
- Sedoheptulose 7-phosphate + Glyceraldehyde 3-phosphate <-> D-Erythrose 4-phosphate + D-Fructose 6-phosphate in the cytosol. Transaldolase (EC 2.2.1.2), encoded by tal. Rhea 17053, 17054; KEGG R01827; MetaNetX MNXR104715.
- 6-phospho-D-glucono-1,5-lactone + H2O -> H+ + 6-Phospho-D-gluconate in the cytosol. 6-phosphogluconolactonase (EC 3.1.1.31), encoded by ROTMU0001_RS07985. Rhea 12556, 12557; KEGG R02035; MetaNetX MNXR102539.
- 6-Phospho-D-gluconate + NADP+ -> CO2 + NADPH + D-Ribulose 5-phosphate in the cytosol. Phosphogluconate dehydrogenase (EC 1.1.1.351, 1.1.1.44), encoded by gndA. Rhea 10116, 10117; KEGG R01528; MetaNetX MNXR100389.
- D-Ribulose 5-phosphate <-> D-Xylulose 5-phosphate in the cytosol. Ribulose 5-phosphate 3-epimerase (EC 5.1.3.1), encoded by rpe. Rhea 13677, 13678; KEGG R01529; MetaNetX MNXR104083.

Genes: gndA, rpe, tkt, tal, ROTMU0001_RS07985